Pathway figure: Cytochrome P450 metabolism of the post-lanosterol intermediates explains enigmas of cholesterol synthesis
Paper: Cytochrome P450 metabolism of the post-lanosterol intermediates explains enigmas of cholesterol synthesis. Jure Ačimovič, et al. Sci Rep. 2016;6:28462. PMC4917857, Figure 3
Automatic matches of the figure's words to Homo sapiens gene names (unchecked): HMGCR, FDFT1, SQLE, LSS, DHCR24, TM7SF2, NSDHL, HSD17B7, EBP, SC5D, CYP11A1, DHCR7

Caption: The underlined genes (gray) and sterol intermediates (black) were measured in the present study. Enzyme (gene) abbreviations are according to Unigene (see Abbreviations in ). E1 and E2 present multiple enzymes combined, while E3, E4, E5 and E6 present minimal requirements for mathematical model illustration of the sterol intermediate levels measured. Numbers (%) show initial division of metabolic flux at branching points, while numbers in squared brackets show final model division values. DHL, 24,25-dihydrolanosterol; FF-MAS, follicular-fluid meiosis-activating sterol; T-MAS, testis meiosis-activating sterol; 7-DHC, 7-dehydrocholesterol.
